Regulated operon: yfkED
Species: Bacillus subtilis 168
Database: DBTBS 4.1

Genes
Genes Synonyms Direction Genome position Function COG ID
yfkE
+ 865205..866260 COG0387P
yfkD
+ 866331..867125

 

Operon evidence: Northern blotting
Reference: BSORF, Genbank D83967

Promoters

Binding factor Regulation Location Absolute position Binding seq.(cis-element) Experimental evidence
SigG Promoter ND ND ND Kuwana R, et al. (2002): SDS-PAGE, RG

Terminator

Terminator sequence Absolute position Position from stop codon Free energy [kcal/mol] Downstream of
AAAAACTGATTCCAACTCGGAATCAGTTTTTTTGTTTATTG
     >>>>>>>>     <<<<<<<<
867134..867154
9..29
-13.6
yfkD
